# MEPE
Organism: Homo sapiens
Protein name: Matrix extracellular phosphoglycoprotein

Receptors in cell-cell communication lists:
PHEX (Phosphate-regulating neutral endopeptidase PHEX): listed by Baccin 2019 (via LIANA), CellTalkDB, Cellinker (via LIANA), ConnectomeDB2025, LIANA consensus, LRdb, OmniPath ligrecextra, Ramilowski 2015, connectomeDB2020, iTALK; secreted ligand; literature supported; PMID 15664000